Pathway figure: Mechanism link between depression and OA/RA
Paper: Brain–bone axis dysregulation: Biological code underlying the bidirectional association between depression and musculoskeletal disorders. Yang Li, et al. J Orthop Translat. 2026 Jan;56(NA). PMC12988505, F5
Automatic matches of the figure's words to Homo sapiens gene names (unchecked): NLRP3, SOX9, IL1B, CRP

Caption: Mechanism link between depression and OA/RA. Depression significantly influences the onset and progression of joint diseases via neuro-immune-endocrine and behavioral pathways. In OA, activation of the HPA axis and sympathetic nervous system drives low-grade inflammation (IL-1β, IL-6, TNF-α), upregulates MMPs, and accelerates cartilage degradation, forming a vicious depression–OA cycle. Psychological stress lowers pain thresholds, increasing sensitivity to chronic joint pain. In RA, depression disrupts central monoaminergic signaling through IL-6 and other cytokines, heightening pain and fatigue, aggravating immune imbalance, reducing remission rates, and establishing a bidirectional RA–depression cycle
